Curated chemical-gene interactions, Comparative Toxicogenomics Database
Organism: Musca domestica

Interactions in context:
- ACHE protein mutant form affects the susceptibility to the compound (PMID 22129396)

Compound: Paraoxon (MeSH D010261)
